Organism: Homo sapiens
Source: UbiBrowser, known E3 ligase substrates

Substrates (1):
- IRF7 (interferon regulatory factor 7): PMID 35792897

E3 family: RING
E3 ubiquitin ligase: NEURL3 (neuralized E3 ubiquitin protein ligase 3)
